UDP-α-D-glucuronate biosynthesis (from UDP-glucose)

Organisms with evidence: Arabidopsis thaliana, Escherichia coli, Haloferax volcanii, Mus musculus, Nicotiana tabacum, Streptococcus pneumoniae
Source: PlantCyc 17.0

Reaction steps:
1. UDP-α-D-glucose + H2O + 2 NAD+ => UDP-α-D-glucuronate + 2 NADH + 3 H+ (EC 1.1.1.22; UGD-RXN)
   enzyme: UDP-glucose dehydrogenase [Glycine max], gene not recorded; inhibited by UDP-α-D-glucuronate (competitive), UDP-α-D-xylose (competitive), p-chloromercuribenzoate, NADH (competitive); evidence: PMID 8938413. Note: UDP-glucoronate (UDP-GlcUA) is formed from UDP-glucose in a two-step reaction catalysed by UDP-D-glucose dehydrogenase. In plants UDP-GlcUA is the donor of D-glucuronosyl units for the synthesis of several types of structural polysaccharides, as well as being the precursor of other nucleotide sugars including UDP-galacturonic acid, UDP-xylose, UDP-arabinose and UDP-apiose, which are constituents of non-cellulosic polysaccharides and pectins. UDP-glucose dehydrogenase occurs widely in plants, especially in young and rapidly growing tissues. Kinetic studies of this enzyme purified from the cytosol of soybean Glycine max nodules showed that UDP-xylose is a potent inhibitor of UDP-glucose dehydrogenase and is suggested to be involved in the fine control of activity through feedback inhibition. A gene encoding a UDP-glucose dehydrogenase has been characterized in soybean but its relationship with this particular purified protein has not been demonstrated.
   enzyme: UDP-glucose dehydrogenase [Nicotiana tabacum], encoded by ADH2; evidence: PMID 15821883. Note: The Nicotiana tabacum ADH2 gene encodes a protein with dual activities: an UDP-glucose dehydrogenase and an alcohol dehydrogenase activity. The enzyme was both purified from 3 day-old xylogenic cultured tobacco cells and as a recombinant protein expressed in E.coli. The enzyme was shown to require NAD+ both in the presence of UDP-glucose and ethanol. The enzyme has a pI of 6.2.

Genes (1): ADH2

Identifier: PWY-7346
Pathway class: UDP-sugar Biosynthesis
Part of: UDP-α-D-xylose biosynthesis
Linked pathways: UDP-α-D-glucose -> UDP-α-D-glucose biosynthesis
Expected taxonomic range: Archaea; Eukaryota; Bacteria
References: PMID 9737970, 7929009, 15134748

Summary:
General Background UDP-α-D-glucuronate is a common compound found in all kingdoms of life. In some Gram-negative bacteria it is a precursor for synthesis of the O-antigen, a component of the outer membrane lipopolysaccharides (see superpathway of UDP-glucose-derived O-antigen building blocks biosynthesis), or of cell wall components such as colanic acid (see colanic acid building blocks biosynthesis). In some Gram-positive bacteria it is involved in the synthesis of the capsular polysaccharide [PMID 7929009]. In plants a large amount of the cell-wall biomass is derived from UDP-α-D-glucuronate through the complex interconversion of nucleotide sugars (for review see [PMID 15134748]). UDP-α-D-glucuronate is converted to a number of other sugars including UDP-α-D-galacturonate, UDP-α-D-xylose and UDP-β-L-arabinopyranose (see UDP-sugars interconversion), which form diverse plant cell wall hemicellulose polymers. In animals UDP-α-D-glucuronate is an intermediate in the synthesis of L-ascorbate by certain organsisms (see L-ascorbate biosynthesis IV and L-ascorbate biosynthesis V). The other anomeric form, β-D-glucuronate, is found in glycosaminoglycan side chains of proteoglycan core proteins and polymers, such as hyaluronan and chondroitin sulfate. It is also the substrate for liver glucuronosyltransferases that glucuronidate xenobiotics and some endogenous compounds in an important pathway for the metabolism of toxins and drugs. The resulting glucuronides are rapidly excreted through the biliary tract or kidneys (in [PMID 9737970]). About This Pathway The most common route for formation of UDP-α-D-glucuronate is by the hydroxylation of UDP-α-D-glucose, catalyzed by EC 1.1.1.22, UDP-glucose 6-dehydrogenase. A second route has been observed in plants, starting with the polyol myo-inositol (see UDP-α-D-glucuronate biosynthesis (from myo-inositol)).
